Camphor
Chlorocebus, Comparative Toxicogenomics Database, MeSH D002164

Effects on cell and tissue processes:
- Camphor results in increased cell death, in Kidney, Cell Line (PMID 26482939)
- Camphor results in increased cellular response to DNA damage stimulus, in Kidney, Cell Line (PMID 26482939)
